Text mining of the figure suggests these Homo sapiens genes: PPP3CA, PPP3CB, PPP3R2

Caption: Downregulated network of CANB1 in traumatic brain injury (TBI). Network analysis indicating coordinate dysregulation of calcineurins, calcium, and structural proteins. Lines between proteins represent relationships derived from Ingenuity Pathway Analysis (IPA) Network Explorer and Canonical Pathways in the Ingenuity Knowledge Base (CANB1, PPP3R1, calcineurin subunit B type 1; PPP3CA, PP2BA, serine/threonine-protein phosphatase 2B catalytic subunit alpha; PPP3CB, PP2BB, serine/threonine-protein phosphatase 2B catalytic subunit beta; PPP3R2, CANB2, calcineurin subunit B type 2; TUB-A1A, TUB-A1B, TUB-BB1, TUB-BB2A, TUB-BB2C, TUB-BB3, tubulins A1A, A1B, BB1, BB2A, BB2C, BB3; CaMKII, calcium calmodulin-dependent protein kinase 2 delta).
Paper: Detection of Structural and Metabolic Changes in Traumatically Injured Hippocampus by Quantitative Differential Proteomics. Ping Wu, et al. J Neurotrauma. 2013 May 1;30(9):775-788. PMC3941921, F5
Pathway figure: Downregulated network of CANB1 in traumatic brain injury (TBI)
